L-glutamate degradation X (MetaCyc pathway; reactions matched in BKMS-react)

1. L-glutamate + H2O + NAD+ = 2-oxoglutarate + NH3 + NADH + H+
   enzyme: alanine dehydrogenase (EC 1.4.1.1) [Bacillus subtilis subsp. subtilis str. 168 ald]; glutamate synthase (NADH) (EC 1.4.1.14) [Saccharomyces cerevisiae S288C GLT1; Arabidopsis thaliana GLT1]; glutamate dehydrogenase (EC 1.4.1.2) [Saccharomyces cerevisiae S288C GDH2; Bacillus subtilis subsp. subtilis str. 168 rocG, gudB]; aspartate dehydrogenase (EC 1.4.1.21); secondary-alkyl amine dehydrogenase [NAD(P)+] (EC 1.4.1.28); glutamate dehydrogenase [NAD(P)+] (EC 1.4.1.3) [Homo sapiens GLUD1, GLUD2; Mus musculus Glud1; Arabidopsis thaliana GDH1, GDH2, GSH3]; glutamate dehydrogenase (NADP+) (EC 1.4.1.4) [Saccharomyces cerevisiae S288C GDH1, GDH3; Escherichia coli K-12 gdhA]; L-amino-acid dehydrogenase (EC 1.4.1.5)
   note: NADPH (ec 1.4.1.3 and 1.4.1.4, see R00248); natural substrates
   ids: KEGG R00243; MetaCyc GLUTAMATE-DEHYDROGENASE-NADP+-RXN_WOP,GLUTAMATE-DEHYDROGENASE-RXN; SABIO-RK 755; BRENDA BR36868
2. L-glutamate + H2O + NADP+ = 2-oxoglutarate + NH3 + NADPH + H+
   enzyme: glutamate synthase (NADPH) (EC 1.4.1.13) [Escherichia coli K-12 gltB, gltD; Bacillus subtilis subsp. subtilis str. 168 gltA, gltB]; glutamate dehydrogenase (EC 1.4.1.2) [Saccharomyces cerevisiae S288C GDH2; Bacillus subtilis subsp. subtilis str. 168 rocG, gudB]; aspartate dehydrogenase (EC 1.4.1.21); glutamate dehydrogenase [NAD(P)+] (EC 1.4.1.3) [Homo sapiens GLUD1, GLUD2; Mus musculus Glud1; Arabidopsis thaliana GDH1, GDH2, GSH3]; glutamate dehydrogenase (NADP+) (EC 1.4.1.4) [Saccharomyces cerevisiae S288C GDH1, GDH3; Escherichia coli K-12 gdhA]; no enzyme assigned
   note: NADH (ec 1.4.1.3, see R00243); natural substrates
   ids: KEGG R00248; MetaCyc GLUTAMATE-DEHYDROGENASE-NADP+-RXN,GLUTDEHYD-RXN,RXN-20084; SABIO-RK 757; BRENDA BR36869,BS397591_WOP
Gene names in square brackets are Swiss-Prot proteins with that EC number.